A glycan

Properties:
* Mass: 1069.9
* Composition: (Gal)2 (Galf)1 (GlcN)1 (Man)2 (P)1

This glycan is (Gal)2 (Galf)1 (GlcN)1 (Man)2 (P)1.
KEGG glycan G05364

Cross-references:
* CCSD
* GlyTouCan: G29824MB
* JCGGDB: JCGG-STR011605
